Adaptive Evolution of Sporosarcina pasteurii Enhances Saline–Alkali Resistance for High-Performance Concrete Crack Repair via MICP
Adaptive Evolution of Sporosarcina pasteurii Enhances Saline–Alkali Resistance for High-Performance Concrete Crack Repair via MICP. Jieyu Liu, et al. Microorganisms. 2025 Jul;13(7). PMC12300605, F7

Changes in gene expression of heme and coenzyme B12 synthesis pathways
